Kinetic measurements of one enzymatic reaction
Homo sapiens:
  - forward direction; rate law Michaelis-Menten; recombinant; pH 7.5; concentration(Na+) 0.1 M, Km((S)-3-Hydroxybutanoate) 0.002327 ± 0.000169 M

Reaction: Na+ + (S)-3-Hydroxybutanoate <-> (S)-3-Hydroxybutanoate + Na+ (SABIO-RK)